MNXR164850: reaction in the MetaNetX namespace

Reaction: a holo [PedF polyketide synthase] (MNXM1089798) + CO2 (MNXM13) + NADP(+) (MNXM5) + pederin precursor (MNXM819406) = H(+) (MNXM1) + O2 (MNXM735438) + NADPH (MNXM738702) + a (3S)-3-hydroxy-4-[(4R,6S)-4-hydroxy-6-({2-[(2R,5R,6R)-2-hydroxy-5,6-dimethyl-4-methylideneoxan-2-yl]acetamido}methyl)-3,3-dimethyloxan-2-yl]butanoyl-[PedF polyketide synthase] (MNXM743980)
Mass and charge balanced.
Compounds:
- a holo [PedF polyketide synthase] (MNXM1089798; metacycM:PedF-PKS), C14H25N3O8PS*2, charge -1, SMILES [*]N[C@@H](COP(=O)([O-])OCC(C)(C)[C@@H](O)C(=O)NCCC(=O)NCCS)C([*])=O
- CO2 (MNXM13; chebi:16526), CO2, charge 0, SMILES O=C=O
- NADP(+) (MNXM5; chebi:58349), C21H25N7O17P3, charge -3, SMILES NC(=O)C1=CC=C[N+]([C@@H]2O[C@H](COP(=O)([O-])OP(=O)([O-])OC[C@H]3O[C@@H](N4C=NC5=C4N=CN=C5N)[C@H](OP(=O)([O-])[O-])[C@@H]3O)[C@@H](O)[C@H]2O)=C1
- pederin precursor (MNXM819406; metacycM:CPD-22181), C21H37NO7, charge 0, SMILES C=C1C[C@](O)(CC(=O)NC[C@@H]2C[C@@H](O)C(C)(C)[C@@H](C[C@H](O)CO)O2)O[C@H](C)[C@@H]1C
- H(+) (MNXM1; mnx:PROTON), H, charge 1, SMILES [H+]
- O2 (MNXM735438; chebi:15379), O2, charge 0, SMILES O=O
- NADPH (MNXM738702; chebi:57783), C21H26N7O17P3, charge -4, SMILES NC(=O)C1=CN([C@@H]2O[C@H](COP(=O)([O-])OP(=O)([O-])OC[C@H]3O[C@@H](N4C=NC5=C4N=CN=C5N)[C@H](OP(=O)([O-])[O-])[C@@H]3O)[C@@H](O)[C@H]2O)C=CC1
- a (3S)-3-hydroxy-4-[(4R,6S)-4-hydroxy-6-({2-[(2R,5R,6R)-2-hydroxy-5,6-dimethyl-4-methylideneoxan-2-yl]acetamido}methyl)-3,3-dimethyloxan-2-yl]butanoyl-[PedF polyketide synthase] (MNXM743980; metacycM:PedF-intermediate-3), C36H60N4O15PS*2, charge -1, SMILES [*]N[C@@H](COP(=O)([O-])OCC(C)(C)[C@@H](O)C(=O)NCCC(=O)NCCSC(=O)C[C@@H](O)CC1O[C@H](CNC(=O)C[C@@]2(O)CC(=C)[C@@H](C)[C@@H](C)O2)C[C@@H](O)C1(C)C)C([*])=O
EC numbers: 1.14.13

The same reaction in each source database:
- MetaCyc RXN-20489: a (3S)-3-hydroxy-4-[(4R,6S)-4-hydroxy-6-({2-[(2R,5R,6R)-2-hydroxy-5,6-dimethyl-4-methylideneoxan-2-yl]acetamido}methyl)-3,3-dimethyloxan-2-yl]butanoyl-[PedF polyketide synthase] + dioxygen + NADPH + H+ => a holo [PedF polyketide synthase] + pederin precursor + CO2 + NADP+
